ATP-binding cassette sub-family D

Organism: Homo sapiens

Transport
Phytanoyl-CoA: Peroxisome => Cytosol; transporter in Peroxisome Membrane
Tetracosanoyl-CoA  : Cytosol => Peroxisome; transporter in Peroxisome
Hexacosanoyl-CoA : Cytosol => Peroxisome; transporter in Peroxisome
Phytanoyl-CoA: Cytoplasm => Peroxisome (Active); transporter in Peroxisome Membrane

Subunits
ATP-binding cassette sub-family D member 1 (ABCD1, UniProt P33897)
ATP-binding cassette sub-family D member 2 (ABCD2, UniProt Q9UBJ2)